Curated chemical-gene interactions, Comparative Toxicogenomics Database
Organism: organism not stated

The compound results in decreased activity of protein:
- ACHE (PMID 16914529)

Interactions in context:
- asoxime chloride inhibits the reaction [the compound results in decreased activity of ACHE protein] (PMID 20096273)
- HLo 7 inhibits the reaction [the compound results in decreased activity of ACHE protein] (PMID 20096273)
- [the compound results in decreased activity of ACHE protein] which results in increased abundance of Acetylcholine (PMID 19281266)
- the compound binds to and affects the activity of GABRA1 protein (PMID 22245390)
- the compound binds to and affects the activity of GABRA2 protein (PMID 22245390)
- the compound binds to and affects the activity of GABRA3 protein (PMID 22245390)
- the compound binds to and affects the activity of GABRA5 protein (PMID 22245390)

Compound: Soman (MeSH D012999)
